DUT (deoxyuridine triphosphatase)
Signalling relations curated in SPIKE. Organism: Homo sapiens.

- Interacts with: CSH1 (Y2H) [PMID 17145710]; NUDT18 (Y2H) [PMID 16189514, 17145710]; GRB2 (Y2H) [PMID 17145710]; KPNA6 (IP) [PMID 16713569]; PPARG (IP) [PMID 16189514]; PPARA (IP) [PMID 16189514]; PPARD (IP) [PMID 16189514]; KPNA5 (IP) [PMID 16713569]; SPATA2 (IP) [PMID 16189514]